Organism: Mycobacterium bovis (strain ATCC BAA-935 / AF2122/97)

Sub-pathway: alpha-ribazole from 5,6-dimethylbenzimidazole
Step 1 of 2: Nicotinate-nucleotide--dimethylbenzimidazole phosphoribosyltransferase, gene cobT (BQ2027_MB2230), UniProt P63842, EC 2.4.2.21
  5,6-dimethylbenzimidazole + nicotinate beta-D-ribonucleotide = alpha-ribazole 5'-phosphate + nicotinate + H(+) [RHEA:11196]

Pathway: alpha-ribazole biosynthesis (nucleoside biosynthesis) in Mycobacterium bovis (strain ATCC BAA-935 / AF2122/97).
